Pathway: tetrahydrofolate interconversion
Organism: Phocaeicola vulgatus (strain ATCC 8482 / DSM 1447 / JCM 5826 / CCUG 4940 / NBRC 14291 / NCTC 11154) (Bacteroides vulgatus)

Class: One-carbon metabolism

Member: Formate--tetrahydrofolate ligase, gene fhs (BVU_3016), UniProt A6L4P0, EC 6.3.4.3
  (6S)-5,6,7,8-tetrahydrofolate + formate + ATP = (6R)-10-formyltetrahydrofolate + ADP + phosphate [RHEA:20221]
  Evidence for the pathway: by sequence model
Member: Bifunctional protein FolD, gene folD (BVU_2215), UniProt A6L2G2, EC 1.5.1.5, 3.5.4.9
  (6R)-5,10-methylene-5,6,7,8-tetrahydrofolate + NADP(+) = (6R)-5,10-methenyltetrahydrofolate + NADPH [RHEA:22812]
  (6R)-5,10-methenyltetrahydrofolate + H2O = (6R)-10-formyltetrahydrofolate + H(+) [RHEA:23700]
  Evidence for the pathway: by sequence model
Member: Serine hydroxymethyltransferase, gene glyA (BVU_3341), UniProt A6L5K3, EC 2.1.2.1
  (6R)-5,10-methylene-5,6,7,8-tetrahydrofolate + glycine + H2O = (6S)-5,6,7,8-tetrahydrofolate + L-serine [RHEA:15481]
  Cofactors: pyridoxal 5'-phosphate
  Location: Cytoplasm
  Evidence for the pathway: by sequence model
